varicidins biosynthetic gene cluster (FunBGCs FBGC00139)

Organism: Talaromyces variabilis HXQ-H-1
Core enzymes: PKS-NRPS

Genes, in cluster order
- pvhE (AZZ09610.1; 539 aa, -): cytochrome P450 monooxygenase PvhE
- pvhD (AZZ09611.1; 360 aa, -): methyltransferase PvhD
- pvhC (AZZ09612.1; 358 aa, -): trans-acting enoylreductase PvhC
- pvhB (AZZ09615.1; 371 aa, -): Diels-Alderase PvhB
- pvhA (AZZ09613.1; 4023 aa, +): polyketide synthase-nonribosomal peptide synthetase PvhA

References: PMID 30609896, doi:10.1021/jacs.8b12010